Class: transporter

Members:
Sodium/bile acid and sulphated solute cotransporter 1: SLC10A1 (solute carrier family 10 member 1)
Sodium/bile acid and sulphated solute cotransporter 2: SLC10A2 (solute carrier family 10 member 2)
Sodium/bile acid and sulphated solute cotransporter 3: SLC10A3 (solute carrier family 10 member 3)
Sodium/bile acid and sulphated solute cotransporter 4: SLC10A4 (solute carrier family 10 member 4)
Sodium/bile acid and sulphated solute cotransporter 5: SLC10A5 (solute carrier family 10 member 5)
Sodium/bile acid and sulphated solute cotransporter 6: SLC10A6 (solute carrier family 10 member 6)
Sodium/bile acid and sulphated solute cotransporter 7: SLC10A7 (solute carrier family 10 member 7)

Target family: SLC10 family of sodium-bile acid co-transporters